Fumiquinazoline C <=> Fumiquinazoline D
KEGG reaction R12421

[Equation]
Fumiquinazoline C <=> Fumiquinazoline D

[Compounds]
Fumiquinazoline C (C22148, C24H21N5O4)
Fumiquinazoline D (C22149, C24H21N5O4)

[Pathways]
Biosynthesis of various other secondary metabolites (map00997)
Metabolic pathways (map01100)
Biosynthesis of secondary metabolites (map01110)

[Modules]
Fumiquinazoline biosynthesis, tryptophan + alanine + anthranilate => fumiquinazoline (M00901)

[Comment]
spontaneous
